RHEA:60448: glutathione-S-conjugate glycine hydrolase

Enzyme classification: EC 3.4.17.25, glutathione-S-conjugate glycine hydrolase
Equation: an S-substituted glutathione + H2O = S-substituted gamma-glutamyl-L-cysteine + glycine
Participants:
- an S-substituted glutathione [S-substituted glutathione(1−)]: CHEBI:90779; formula C10H15N3O6SR, charge -1; SMILES *SC[C@H](NC(=O)CC[C@H]([NH3+])C(=O)[O-])C(=O)NCC(=O)[O-]
- H2O [water]: CHEBI:15377; formula H2O, charge 0; SMILES O
- S-substituted gamma-glutamyl-L-cysteine [S-substituted γ-glutamyl-L-cysteine(1−)]: CHEBI:143789; formula C8H12N2O5SR, charge -1; SMILES *SC[C@H](NC(=O)CC[C@H]([NH3+])C(=O)[O-])C(=O)[O-]
- glycine [glycine zwitterion]: CHEBI:57305; formula C2H5NO2, charge 0; SMILES [NH3+]CC(=O)[O-]
Reaction SMILES (left to right): *SC[C@H](NC(=O)CC[C@H]([NH3+])C(=O)[O-])C(=O)NCC(=O)[O-].[H]O[H]>>*SC[C@H](NC(=O)CC[C@H]([NH3+])C(=O)[O-])C(=O)[O-].[NH3+]CC(=O)[O-]
Status: approved, chemically balanced.
Gene Ontology function: GO:0102274 glutathione S-conjugate carboxypeptidase activity
Cross-references: MetaCyc RXN-12532

Literature: PMID:19897216, PMID:17097087, PMID:14975765, PMID:16339904, PMID:15561184, PMID:12620355
